A drug

Properties:
Formula: C6450H9932N1688O2016S50
Exact mass: 144891.2586
Mol weight: 144981.31
Type: Peptide Monoclonal antibody
Sequence: (Heavy chain) EVQLVESGGK LLKPGGSLKL SCAASGFTFS SFAMSWFRQS PEKRLEWVAE ISSGGSYTYY PDTVTGRFTI SRDNAKNTLY LEMSSLRSED TAMYYCARGL WGYYALDYWG QGTSVTVSSA STKGPSVFPL APSSKSTSGG TAALGCLVKD YFPEPVTVSW NSGALTSGVH TFPAVLQSSG LYSLSSVVTV PSSSLGTQTY ICNVNHKPSN TKVDKKVEPK SCDKTHTCPP CPAPELLGGP SVFLFPPKPK DTLMISRTPE VTCVVVDVSH EDPEVKFNWY VDGVEVHNAK TKPREEQYNS TYRVVSVLTV LHQDWLNGKE YKCKVSNKAL PAPIEKTISK AKGQPREPQV YTLPPSRDEL TKNQVSLTCL VKGFYPSDIA VEWESNGQPE NNYKTTPPVL DSDGSFFLYS KLTVDKSRWQ QGNVFSCSVM HEALHNHYTQ KSLSLSPGK (Light chain) QIVLIQSPAI MSASPGEKVT MTCSASSSVS YMYWYQQKPG SSPRLLIYDT SNLASGVPVR FSGSGSGTSY SLTISRMEAE DAATYYCQQW SGYPYTFGGG TKLEIKRTVA APSVFIFPPS DEQLKSGTAS VVCLLNNFYP REAKVQWKVD NALQSGNSQE SVTEQDSKDS TYSLSSTLTL SKADYEKHKV YACEVTHQGL SSPVTKSFNR GEC (Disulfide bridge: H22-H96, H146-H202, H263-H323, H369-H427, H228-H'228, H231-H'231, L23-L87, L133-L193, H222-L213)

Efficacy:
Immunomodulator, Anti-IL-6 antibody

Diseases:
Castleman's disease (HIV negative, HHV-8 negative)

Targets:
IL6

Pathways of the targets:
Cytokine-cytokine receptor interaction (hsa04060)
JAK-STAT signaling pathway (hsa04630)

Class:
Immunological agent
DG02019  Interleukin inhibitor

Name of this drug: Siltuximab (USAN/INN)
KEGG drug D09669
Also called: Sylvant (TN)

Classification:
Anatomical Therapeutic Chemical (ATC) classification > L ANTINEOPLASTIC AND IMMUNOMODULATING AGENTS > L04 IMMUNOSUPPRESSANTS > L04A IMMUNOSUPPRESSANTS > L04AC Interleukin inhibitors > L04AC11 Siltuximab
USP drug classification > Immunological Agents > Immunological Agents, Other > Interleukin Blockers > Siltuximab
Drug groups > Immunological agent > DG02019  Interleukin inhibitor
Drug classes > Immunological agent > DG02019  Interleukin inhibitor
Target-based classification of drugs > Cytokines and receptors > Cytokines > Interleukins > IL6
New drug approvals in the USA [br08319.html] > New molecular entities and new therapeutic biological products
New drug approvals in Europe [br08329.html] > European public assessment reports (EPAR) authorised medicine
New drug approvals in the USA, Europe and Japan [br08328.html] > Approval dates by FDA, EMA and PMDA

Comment:
ATC code: L04AC11
Product: D09669<US>

Cross-references:
CAS: 541502-14-1
PubChem: 124490409
